MNXR185816: reaction in the MetaNetX namespace

Reaction: 2 O2 (MNXM735438) + 2 PEPTIDE-TRYPTOPHAN (MNXM738633) = TTQ (MNXM739453) + 2 H2O (WATER)
Mass and charge balanced.
Compounds:
- O2 (MNXM735438; chebi:15379), O2, charge 0, SMILES O=O
- PEPTIDE-TRYPTOPHAN (MNXM738633; seedM:cpd27781), C11H11N2O*2, charge 1, SMILES [*][NH2+][C@@H](CC1=CNC2=CC=CC=C12)C([*])=O
- TTQ (MNXM739453; seedM:cpd23270), C22H18N4O4*4, charge 2, SMILES [*][NH2+][C@@H](CC1=CNC2=C1C(C1=C(C[C@H]([NH2+][*])C([*])=O)C3=CC=CC=C3N1)=CC(=O)C2=O)C([*])=O
- H2O (WATER; mnx:WATER), H2O, charge 0, SMILES [H]O[H]

The same reaction in each source database:
- ModelSEED rxn44599: 2 O2 + 2 PEPTIDE-TRYPTOPHAN = 2 H2O + TTQ
